Left side:
- ubiquinone-7: CHEBI:46448; formula C44H66O4, charge 0
- (S)-dihydroorotate: CHEBI:30864; formula C5H5N2O4, charge -1; SMILES O=C1C[C@@H](C(=O)[O-])NC(=O)N1
Right side:
- ubiquinol-7: CHEBI:84432; formula C44H68O4, charge 0; SMILES COc1c(O)c(C)c(C/C=C(\C)CC/C=C(\C)CC/C=C(\C)CC/C=C(\C)CC/C=C(\C)CC/C=C(\C)CCC=C(C)C)c(O)c1OC
- orotate: CHEBI:30839; formula C5H3N2O4, charge -1; SMILES O=C([O-])c1cc(=O)[nH]c(=O)[nH]1
Status: approved, chemically balanced.

Literature: PMID:3733756

These participants make up RHEA:87219: ubiquinone-7 + (S)-dihydroorotate = ubiquinol-7 + orotate
Specific form of: (S)-dihydroorotate + a ubiquinone = orotate + a ubiquinol (RHEA:28691)
